Reaction: beta-alanine (MNXM144) + L-ornithine (MNXM741175) = beta-alanyl-L-ornithine (MNXM747000) + H2O (WATER)
Mass and charge balanced.
Compounds:
- beta-alanine (MNXM144; chebi:57966), C3H7NO2, charge 0, SMILES [NH3+]CCC(=O)[O-]
- L-ornithine (MNXM741175; chebi:46911), C5H13N2O2, charge 1, SMILES [NH3+]CCC[C@H]([NH3+])C(=O)[O-]
- beta-alanyl-L-ornithine (MNXM747000; chebi:143162), C8H18N3O3, charge 1, SMILES [NH3+]CCC[C@H](NC(=O)CC[NH3+])C(=O)[O-]
- H2O (WATER; mnx:WATER), H2O, charge 0, SMILES [H]O[H]

The same reaction in each source database:
- Rhea: beta-alanyl-L-ornithine + H2O = beta-alanine + L-ornithine

Names: Xaa-Arg dipeptidase
EC numbers: 3.4.13.4 (Xaa-Arg dipeptidase)
Source identifiers: Rhea 59612
MetaNetX MNXR171338
